Acetyl-maltose (cpd01441) in ModelSEED biochemistry

formula C14H24O12, charge 0, mass 384.0; SMILES CC(=O)OC[C@H]1O[C@H](O[C@H]2[C@H](O)[C@@H](O)C(O)O[C@@H]2CO)[C@H](O)[C@@H](O)[C@@H]1O; InChIKey IJVLHLCOMOKFHH-DURRTVQMSA-N

Synonyms: 1-O-acetyl-alpha-maltose; 6-O-Acetyl-alpha-D-glucopyranosyl-(1->4)-D-glucose; 6-O-acetyl-alpha-D-glucopyranosyl-(1->4)-D-glucose; acetylmaltose

KEGG C02130, G10592; MetaCyc ACETYLMALTOSE, CPD-18529; BiGG acmalt

Formed in:
- Acetyl-CoA + Maltose <=> CoA + Acetyl-maltose (rxn01133, EC 2.3.1.79)
- Acetyl-CoA + alpha-Maltose <=> CoA + Acetyl-maltose (rxn15223, EC 2.3.1.79)
- Acetyl-maltose [inside] <=> Acetyl-maltose [outside] (rxn29214)